RHEA:42396: tRNA (cytidine(32)/guanosine(34)-2'-O)-methyltransferase

Enzyme classification: EC 2.1.1.205, tRNA (cytidine(32)/guanosine(34)-2'-O)-methyltransferase
Equation: cytidine(32)/guanosine(34) in tRNA + 2 S-adenosyl-L-methionine = 2'-O-methylcytidine(32)/2'-O-methylguanosine(34) in tRNA + 2 S-adenosyl-L-homocysteine + 2 H(+)
Left side:
- cytidine(32)/guanosine(34) in tRNA: GENERIC:10246; reactive part GMP residue (CHEBI:74269, position 34); reactive part CMP residue (CHEBI:82748, position 32)
- 2 x S-adenosyl-L-methionine [S-adenosyl-L-methionine zwitterion]: CHEBI:59789; formula C15H23N6O5S, charge 1; SMILES C[S+](CC[C@H]([NH3+])C(=O)[O-])C[C@H]1O[C@@H](n2cnc3c(N)ncnc32)[C@H](O)[C@@H]1O
Right side:
- 2'-O-methylcytidine(32)/2'-O-methylguanosine(34) in tRNA: GENERIC:10247; reactive part 2'-O-methylguanosine 5'-phosphate residue (CHEBI:74445, position 34); reactive part 2'-O-methylcytidine 5'-phosphate residue (CHEBI:74495, position 32)
- 2 x S-adenosyl-L-homocysteine [S-adenosyl-L-homocysteine zwitterion]: CHEBI:57856; formula C14H20N6O5S, charge 0; SMILES Nc1ncnc2c1ncn2[C@@H]1O[C@H](CSCC[C@H]([NH3+])C(=O)[O-])[C@@H](O)[C@H]1O
- 2 x H(+) [hydron]: CHEBI:15378; formula H, charge 1; SMILES [H+]
Reaction SMILES (left to right): *O[C@H]1[C@@H](O)[C@H](N2C=NC3=C2N=C(N)NC3=O)O[C@@H]1COP(*)(=O)[O-].*O[C@H]1[C@@H](O)[C@H](N2C=CC(N)=NC2=O)O[C@@H]1COP(*)(=O)[O-].C[S+](CC[C@H]([NH3+])C(=O)[O-])C[C@H]1O[C@@H](N2C=NC3=C2N=CN=C3N)[C@H](O)[C@@H]1O.C[S+](CC[C@H]([NH3+])C(=O)[O-])C[C@H]1O[C@@H](N2C=NC3=C2N=CN=C3N)[C@H](O)[C@@H]1O>>*O[C@H]1[C@@H](OC)[C@H](N2C=NC3=C2N=C(N)NC3=O)O[C@@H]1COP(*)(=O)[O-].*O[C@H]1[C@@H](OC)[C@H](N2C=CC(N)=NC2=O)O[C@@H]1COP(*)(=O)[O-].NC1=NC=NC2=C1N=CN2[C@@H]1O[C@H](CSCC[C@H]([NH3+])C(=O)[O-])[C@@H](O)[C@H]1O.NC1=NC=NC2=C1N=CN2[C@@H]1O[C@H](CSCC[C@H]([NH3+])C(=O)[O-])[C@@H](O)[C@H]1O.[H+].[H+]
Status: approved, chemically balanced.
Cross-references: MetaCyc RXN-11868

Enzymes curated in Swiss-Prot (6 proteins, 6 organisms):
- Homo sapiens (Human): FTSJ1, tRNA (cytidine(32)/guanosine(34)-2'-O)-methyltransferase (Q9UET6; experimental; PMID:32558197, PMID:33771871, PMID:36720500)
- Saccharomyces cerevisiae (strain ATCC 204508 / S288c) (Baker's yeast): TRM7, tRNA (cytidine(32)/guanosine(34)-2'-O)-methyltransferase (P38238; experimental; PMID:31586407)
- Caenorhabditis elegans: R74.7, Putative tRNA (cytidine(32)/guanosine(34)-2'-O)-methyltransferase (Q22031; by sequence model)
- Dictyostelium discoideum (Social amoeba): fsjA, Putative tRNA (cytidine(32)/guanosine(34)-2'-O)-methyltransferase (Q54VA8; by sequence model)
- Mus musculus (Mouse): Ftsj1, tRNA (cytidine(32)/guanosine(34)-2'-O)-methyltransferase (Q8CBC7; by sequence model)
- Schizosaccharomyces pombe (strain 972 / ATCC 24843) (Fission yeast): trm7, tRNA (cytidine(32)/guanosine(34)-2'-O)-methyltransferase (O36015; curator inference; PMID:25404562)

Literature: PMID:11927565
